mmu-miR-29b-2-5p
Mus musculus, miRTarBase

Content: experimentally tested microRNA to target interactions; genes are those of the organism named

Repressed targets with strong evidence (2):
- Stat3 (signal transducer and activator of transcription 3): In situ hybridization, Luciferase reporter assay, RNA-seq, qRT-PCR, Western blotting; PMID 31448882, 31561125
- Tgfb1 (transforming growth factor, beta 1): Flow, Immunofluorescence, Immunohistochemistry, In situ hybridization, Luciferase reporter assay, Microarray, qRT-PCR, Western blot (site UGCGGACUCACCGACAGAA3'); PMID 24569834
